S1P and Ceramide synthesis and metabolic pathwayCeramide is central hub of sphingolipid metabolism
Metabolism of sphingolipids in a rat spinal cord stenosis model. Baasanjav Uranbileg, et al. Biochem Biophys Rep. 2025 Jun;42(NA). PMC12059668, F1

S1P and Ceramide synthesis and metabolic pathwayCeramide is central hub of sphingolipid metabolism. There is three ways to produce ceramide, one from sphingomyelin (SM) by the action of the sphingomyelinases (SMase), one is the de novo biosynthesis by the action of the serine palmitoyl transferase (SPT) using serine and Palmitoyl-CoA as a substrate, following the production of dihydrosphingosine (dhSph) as an intermediate.dhSph is acylated by the action of ceramide synthase (CERS) to produce dihydroceramide and finally, ceramide is synthesized by the action of desaturase. Another one is salvage pathway by which recycling of free sphingosine produced from the degradation of pre-formed sphingolipids by the action of CERS. Sphingosine is phosphorylated by the enzyme SphKs to produce S1P. S1P plays a various cellular function through its five specific G-protein coupled receptors, i.e. S1P1 and S1P3. Of the S1P receptors, S1P1, S1P2 and S1P3 are expressed in sensory neurons, where S1P1 and S1P3 have been reported to play important roles in regulating nociceptor function. S1P1 and S1P3 are also expressed in both microglia and astrocytes. S1P: sphingosine 1-phosphate, SPPase: sphingosine phosphate phosphatase, SphKs: sphingosine kinases, CerS: ceramide synthase, SMS: SMase: sphingomyelinase SPT: serine palmitoyl transferase
